GLUCURONATE (cpd27109) in ModelSEED biochemistry

formula C6H9O7, charge -1, mass 194.0; SMILES O=C[C@H](O)[C@@H](O)[C@H](O)[C@H](O)C(=O)[O-]; InChIKey IAJILQKETJEXLJ-QTBDOELSSA-M

Synonyms: D-glucuronic acid; glucuronic acid

MetaCyc GLUCURONATE

Formed in:
- H2O + Alpha-D-Glucuronides <=> Alcohols + GLUCURONATE (rxn17918, EC 3.2.1.139)
- H2O + 3-D-glucuronosyl-N2-,6-disulo-beta-D-glucosamine <=> GLUCURONATE + N6-O-disulfo-D-glucosamine (rxn17974, EC 3.2.1.56)
- H2O + Beta-D-Glucuronides <=> Alcohols + GLUCURONATE (rxn19229, EC 3.2.1.31)
- NADP + Gulonate <=> NADPH + H+ + GLUCURONATE (rxn19821, EC 1.1.1.19)
- O2 + L-Inositol => H2O + H+ + GLUCURONATE (rxn20221, EC 1.13.99.1)
- H2O + Baicalin <=> Baicalein + GLUCURONATE (rxn22121, EC 3.2.1.167)
- H2O + UDPglucuronate <=> UDP + H+ + GLUCURONATE (rxn26730, EC 3.2.1.-)
- H2O + D-Glucurono-6,2-lactone <=> H+ + GLUCURONATE (rxn27435, EC 3.1.1.19)
- H+ [outside] + GLUCURONATE [outside] <=> H+ [inside] + GLUCURONATE [inside] (rxn29096)
- Glucuronoarabinoxylans <=> Xylose + L-Arabinofuranose + GLUCURONATE (rxn40601)
- Plant-Arabinogalactans-II <=> Galactose + D-Mannose + L-Fucose + L-Arabinofuranose + GLUCURONATE (rxn43385)
Consumed in:
- GLUCURONATE <=> FRUCTURONATE (rxn19820, EC 5.3.1.12)
- ATP + GLUCURONATE <=> ADP + H+ + 1-Phospho-alpha-D-glucuronate (rxn19822, EC 2.7.1.43)
- H2O + NAD + GLUCURONATE => NADH + 2 H+ + Glucarate (rxn21788, EC 1.1.1.-)